SGC(A3-B3) (Soluble guanylyl cyclase (alpha 3 - beta 3) NO receptor)
Signalling relations curated in SPIKE. Organism: Homo sapiens.
NO receptor

- Complex with members: GUCY1A1, GUCY1B1
- Upstream: NO activates (+) SGC(A3-B3) by physical interaction, acting on GUCY1A1 [Roy 2006, PMID 16882726]
- Downstream: SGC(A3-B3) activates (+) cGMP [Zabel 1998, PMID 9742212]